CEP57L1: innate immunity interactions
Curated in InnateDB. Organism: Homo sapiens.

- ALOX5 interacts with CEP57L1 (physical association). two hybrid, PMID 25416956
- BYSL interacts with CEP57L1 (physical association). two hybrid, PMID 25416956